Interactions between angiotensin peptides and peptidases
Enhanced angiotensin converting enzyme 2 regulates the insulin/Akt signalling pathway by blockade of macrophage migration inhibitory factor expression. J-C Zhong, et al. Br J Pharmacol. 2008 Jan;153(1):66-74. PMC2199394, F8

Interactions between angiotensin peptides and peptidases. Note that ACE2 is involved in the metabolism of two pro-inflammatory peptides, Ang II and Ang IV, and thus can influence the balance between pro- and anti-inflammatory consequences of activating the RAS. ACE2, angiotensin-converting enzyme 2; Ang II, angiotensin II; Ang IV, angiotensin IV; RAS, renin–angiotensin system.

Automatic matches of the figure's words to Homo sapiens gene names (unchecked): ACE, ACE2
